# SLC34A1 protein (gene SLC34A1, UniProt A7YY70, BMDBP01357)

Organism: Bos taurus
Type: enzyme
General function: Inorganic ion transport and metabolism

## Associated metabolites
Phosphate